# KSHV inhibitor of apoptosis protein
KEGG ortholog K21661
Symbol: vIAP, K7

Pathways
  Kaposi sarcoma-associated herpesvirus infection (map05167)
  Viral carcinogenesis (map05203)

Networks
  Kaposi sarcoma-associated herpesvirus (KSHV) (nt06164)
  Apoptosis (cancer) (nt06231)
  Apoptosis (nt06524)
  KSHV vIAP to crosstalk between extrinsic and intrinsic apoptotic pathways (N00165)

Functional classification
  KEGG Orthology (KO) > Brite Hierarchies > Viral protein families > Viral proteins
  Viral proteins > dsDNA viruses > Kaposi's sarcoma-associated herpesvirus (Human herpesvirus 8)

References
  Feng H et al. Kaposi's sarcoma-associated herpesvirus K7 induces viral G protein-coupled receptor degradation and reduces its tumorigenicity. PLoS Pathog 4:e1000157 (2008) doi:10.1371/journal.ppat.1000157
